4-cresol dehydrogenase (hydroxylating) (EC 1.17.9.1): catalytic mechanism

4-Cresol dehydrogenase is a flavocytochrome c protein. It is the first enzyme in the protocatechuate metabolic pathway and is responsible for the degradation of toxic phenol p-cresol. The active site is buried deeply in the enzyme's interior. The route of substrate access has been shown to follow a swinging gate mechanism.
Reference protein: 4-cresol dehydrogenase [hydroxylating] flavoprotein subunit, pchF (P09788) of Pseudomonas putida (Arthrobacter siderocapsulatus); 4-cresol dehydrogenase [hydroxylating] cytochrome c subunit, pchC (P09787) of Pseudomonas putida (Arthrobacter siderocapsulatus)
Reaction: p-cresol (CHEBI:17847) + water (CHEBI:15377) + 2 acceptor (CHEBI:15339) => 4-hydroxybenzaldehyde (CHEBI:17597) + 2 hydrogen donor (CHEBI:17499)

Catalytic residues:
- Ala82 (Ala649 in PDB 1dii chain C, CATH 1.10.760.10), main-C: polar interaction, polar/non-polar interaction, single electron acceptor, single electron donor, single electron relay
- Met83 (Met650 in PDB 1dii chain C, CATH 1.10.760.10): metal ligand, polar interaction, single electron acceptor, single electron donor, single electron relay
- Tyr367 (Tyr367 in PDB 1dii chain A, CATH 3.40.462.10): hydrogen bond acceptor, hydrogen bond donor, proton acceptor, proton donor, proton relay
- Glu380 (Glu380 in PDB 1dii chain A, CATH 3.40.462.10): hydrogen bond acceptor, hydrogen bond donor, proton acceptor, proton donor
- Tyr384 (Tyr384 in PDB 1dii chain A, CATH 3.40.462.10): covalently attached, polar/non-polar interaction, single electron acceptor, single electron donor, single electron relay
- Asp167 (Asp167 in PDB 1dii chain A, CATH 3.30.465.10): activator, hydrogen bond acceptor
- Glu177 (Glu177 in PDB 1dii chain A, CATH 3.30.465.10): hydrogen bond acceptor, hydrogen bond donor, proton acceptor, proton donor, proton relay
- Glu286 (Glu286 in PDB 1dii chain A, CATH 3.40.462.10): hydrogen bond acceptor, hydrogen bond donor, proton acceptor, proton donor, proton relay
- His436 (His436 in PDB 1dii chain A, CATH 3.40.462.10): hydrogen bond acceptor, hydrogen bond donor, proton acceptor, proton donor, proton relay
- Tyr473 (Tyr473 in PDB 1dii chain A, CATH 3.40.462.10): hydrogen bond acceptor, hydrogen bond donor, proton acceptor, proton donor, proton relay
- Arg474 (Arg474 in PDB 1dii chain A, CATH 1.10.45.10): electrostatic stabiliser, hydrogen bond donor
- Arg512 (Arg512 in PDB 1dii chain A, CATH 1.10.45.10): activator, hydrogen bond donor

Mechanism proposal 1 (rating 3 of 3): The enzyme first catalyses the oxidation of p-cresol to p-hydroxybenzyl alcohol, utilising one atom of oxygen derived from water and yielding one molecule of reduced FAD. An enzymic base, Tyr473 removes the proton from the hydroxyl group of p-cresol and a hydride ion is transferred from the methyl group to the N5 atom of FAD. This results in a quinone methide intermediate which then undergoes nucleophilic attack by water at the methylene group, yielding p-hydroxybenzyl alcohol. Another tyrosine; Tyr95, is important in the catalytic mechanism, it is responsible for the the orientation and stabilisation of the substrate during the reaction. His436 may also form part of a proton relay system to deprotonate transiently the catalytic tyrosine prior to proton abstraction from p-cresol to form the quinone-methide intermediate. A water molecule is positioned close to the methyl group of the substrate is suitably located for nucleophilic attack in the hydroxylation step of the mechanism, this could be activated by either Glu380 or Glu427 through polarisation or depolarisation. A key feature of the active site is Arg474 which can use its gaunidinium group to stabilise the negative charge that develops at the N1/O2 locus in the hydroquinone and semiquinone intermediates during catalysis. A hydrogen bonding network between Asp440 and Tyr384 may assist the aspartic acid group to abstract a proton during the self-catalysed covalent flavinylation process.
Step 1. Proton relay from bulk solvent through Glu177, His436 and Tyr473 to the substrate 4-cresol, resulting in a hydride transfer from the 4-cresol to the cofactor FAD599.
Step 2. Glu380 deprotonates water, activating it for a nucleophilic addition to the creosol intermediate. This intermediate is re-protonated via the proton relay chain through Tyr473, His436 and Glu177 to bulk solvent.
Step 3. Glu380 is deprotonated through the proton relay chain of Tyr367, water, Glu286 and bulk solvent.
Step 4. FAD599 loses a single electron through the Tyr384 covalently attached to the FAD, the main chain carbonyl of Ala649C, side chain of Met650C and the heme cofactor to the external electron acceptor.
Step 5. Glu380 deprotonates the activated FAD599, resulting in the second electron transfer through the Tyr384 covalently attached to the FAD, the main chain carbonyl of Ala649C, side chain of Met650C and the heme cofactor to the external electron acceptor.
Step 6. Glu380 is deprotonated through the proton relay chain of Tyr367, water, Glu286 and bulk solvent.
Step 7. Glu380 deprotonates the intermediate, causing a reduction of the primary alcohol to an aldehyde with concomitant transfer of a hydride to FAD599.
Step 8. Glu380 is deprotonated through the proton relay chain of Tyr367, water, Glu286 and bulk solvent.
Step 9. FAD599 loses a single electron through the Tyr384 covalently attached to the FAD, the main chain carbonyl of Ala649C, side chain of Met650C and the heme cofactor to the external electron acceptor.
Step 10. Glu380 deprotonates the activated FAD599, resulting in the second electron transfer through the Tyr384 covalently attached to the FAD, the main chain carbonyl of Ala649C, side chain of Met650C and the heme cofactor to the external electron acceptor.
Step 11. Glu380 is deprotonated through the proton relay chain of Tyr367, water, Glu286 and bulk solvent.
Chemical components: native state of cofactor regenerated, intermediate terminated, overall product formed, bimolecular elimination, hydride transfer, proton relay, aromatic bimolecular nucleophilic addition, native state of enzyme regenerated, electron transfer, radical formation, cofactor used, electron relay, aromatic bimolecular elimination, overall reactant used, intermediate formation, proton transfer, radical termination
References: Structures of the flavocytochrome p-cresol methylhydroxylase and its enzyme-substrate complex: gated substrate entry and proton relays support the proposed catalytic mechanism (PMID:10623531); Insight into covalent flavinylation and catalysis from redox, spectral, and kinetic analyses of the R474K mutant of the flavoprotein subunit of p-cresol methylhydroxylase. (PMID:15147198)
